Type: synthetic organic

Targets:
- Estrogen receptor-α [ESR1] (agonist; pEC50 7.2; human; PMID 19596275)
- Estrogen receptor-β [ESR2] (agonist, selective; pKi 8.6; human; PMID 11150164, 11708925)
- Estrogen receptor-β [ESR2] (agonist, selective; pEC50 9.1; human; PMID 19596275)

Ligand: diarylpropionitrile